# Phosphatidylinositol 3-kinase subunits
Organism: Homo sapiens
Source: HGNC, mainclass

Members (8):
- PIK3C2A, PIK3C2B, PIK3C2G, PIK3C3, PIK3CA, PIK3CB, PIK3CD, PIK3CG